Ulixacaltamide hydrochloride (USAN)
KEGG drug D12820

## Properties
- Formula: C19H27ClFN3O2. HCl
- Exact mass: 419.1543
- Mol weight: 420.35

## Efficacy
- Tremor treatment, Calcium channel blocker

## Targets
- CACNA1-T

## Pathways of the targets
- MAPK signaling pathway (hsa04010)
- Calcium signaling pathway (hsa04020)

## Classification
- Target-based classification of drugs > Ion channels > Voltage-gated ion channels > Calcium channels > CACNA1-T

## Comment
- Treatment of essential tremor
- Chemical structure group: DG03299

## Cross-references
- CAS: 1797986-84-5
- PubChem: 497621233
